Dhdds (MGI:MGI:1914672)
GO-CAM causal activity model. Organism: Mus musculus.

Other statements:
- Dhdds (contributes to prenyltransferase activity) [sequence orthology: GO_REF:0000008]